NorR regulon
Pseudomonas aeruginosa PAO1, RegPrecise 3

Biological process: Nitrosative stress response
Effector: Nitric oxide
Regulator family: Fis
Regulator locus tag: PA2665
Regulog: NorR - Pseudomonadaceae
Regulator type: Transcription factor
Regulation mode: activator (repressor)
Size: 4 genes in 2 operons
Method: comparative genomics reconstruction; positions are relative to the first gene's start codon

Regulated operons:
- hmp-PA2663-nnrS. Sites: GGTGGTCATTTCGACCTCT at -163 (score 4.4); TGCAGTCCTAATGACTCTG at -143 (score 5.2); TGCAGTCATTATGACCTAT at -118 (score 5). Genes: hmp (PA2664): Flavohemoprotein (Hemoglobin-like protein) (Flavohemoglobin) (Nitric oxide dioxygenase) (EC 1.14.12.17); PA2663: hypothetical protein; nnrS (PA2662): NnrS protein involved in response to NO.
- norR. Sites: ATAGGTCATAATGACTGCA at -55 (score 5); CAGAGTCATTAGGACTGCA at -30 (score 5.2); AGAGGTCGAAATGACCACC at -10 (score 4.4). Genes: norR (PA2665): anaerobic nitric oxide reductase transcription regulator, Fis family.
